Relations of Homo sapiens CLEC11A in Comparative Toxicogenomics Database, through Pathway Commons
Gene-to-gene relations here were derived automatically, often by joining two papers through a shared chemical. They need not mean that one gene acts on the other.

CLEC11A has its expression controlled by NOG [PMID 27188386].
CLEC11A has its state changed by AQP7 [PMID 11972053, 32406909]; AQP9 [PMID 11972053, 19341753, 32406909]; AS3MT [PMID 28537708, 32406909]; CTSL [PMID 23968587, 32406909]; GSTO1 [PMID 16930657, 32406909]; PNP [PMID 12928150, 19248796, 32406909]; SLCO1B1 [PMID 16479312, 32406909].
CLEC11A is affected by 17beta-estradiol [PMID 21826169]; 2-methylcholine [PMID 21179406]; 5-fluorouracil [PMID 15352031]; Aflatoxin B2 alpha [PMID 30157460]; Arsenic Trioxide [PMID 20458559]; Resveratrol [PMID 23557933]; Salinomycin [PMID 19682730]; aflatoxin B1 [PMID 30157460]; arsenite(3-) [PMID 32406909]; asbestos [PMID 25162674]; atrazine [PMID 22378314]; benzo[a]pyrene [PMID 27901495]; benzo[e]pyrene [PMID 30157460]; bisphenol A [PMID 31601247]; cadmium atom [PMID 24376830]; cadmium dichloride [PMID 12160620]; calcitriol [PMID 26485663]; cisplatin [PMID 27392435]; dorsomorphin [PMID 27188386]; entinostat [PMID 27188386]; methapyrilene [PMID 30157460]; niclosamide [PMID 36318118]; paclitaxel [PMID 19682730]; temozolomide [PMID 31758290]; thapsigargin [PMID 19442820].
CLEC11A is affected by trichostatin A [PMID 24935251, 26272509, 27188386]; triclosan [PMID 30510588]; valproic acid [PMID 23179753, 24935251, 25979313, 26272509, 27188386, 28001369].
CLEC11A is in a complex with G3BP1.